Organism: Homo sapiens
Specific function: Negative regulator of epidermal growth factor receptor (EGFR) signaling. Acts by promoting EGFR degradation in endosomes when not monoubiquitinated.
Domains: FYVE (PF01363)

Associated metabolites:
Epidermal growth factor

Gene Ontology:
Biological process: negative regulation of epidermal growth factor receptor signaling pathway; negative regulation of epidermal growth factor-activated receptor activity
Cellular component: cytosol; early endosome membrane
Molecular function: metal ion binding; phosphatidylinositol-3-phosphate binding

References:
PMID 14702039, PMID 15815621, PMID 15489334, PMID 10997877, PMID 23186163, PMID 19460345

Protein: Lateral signaling target protein 2 homolog (gene ZFYVE28, UniProt Q9HCC9, HMDBP13429); also called hLst2, Zinc finger FYVE domain-containing protein 28